Targeting the PI3K/Akt/mTOR pathway to treat lymphoma
Beyond chemotherapy: new agents for targeted treatment of lymphoma. Anas Younes. Nat Rev Clin Oncol. ;8(2):85-96. PMC3192435, F2

Targeting the PI3K/Akt/mTOR pathway to treat lymphoma. Pharmacological inhibition of mTORC1 with rapalogs has produced clinical responses in patients with relapsed non-Hodgkin lymphoma and classic Hodgkin lymphoma. Second-generation mTOR inhibitors and inhibitors of upstream molecules such as Akt and PI3K are currently in clinical trials. Frequently, cancer cells have several activated survival pathways, including the MEK/ERK, NF-κB, and JAK/STAT pathways. A combination of small molecules may be required to target these pathways. Abbreviations: ERK, extracellular signal-regulated kinase; JAK, Janus kinase; MEK, mitogen-activated protein kinase; mTOR, mammalian target of rapamycin; NF-κB, nuclear factor-kappa-B; PI3K, phosphatidylinositol 3-kinase; STAT, signal transducer and activator of transcription; TSC, tuberous sclerosis complex. Reproduced from Hematology by Anas Younes. Copyright 2009 from the American Society of Hematology (ASH). Reproduced with permission of American Society of Hematology (ASH) in the format Journal via Copyright Clearance Center.

Automatic matches of the figure's words to Homo sapiens gene names (unchecked): TSC2, TSC1, RHEB
